# SLC17A1
Organism: Homo sapiens
Identifier: Q14916
Protein name: Sodium-dependent phosphate transport protein 1

Regulation collected from pathway and interaction resources:
- E2F4 (Transcription factor E2F4) regulates transcription of SLC17A1 [HTRIdb; PMID 17531812]
- HNF1A (Hepatocyte nuclear factor 1-alpha) induces transcription of SLC17A1 [ExTRI, NTNU.Curated; PMID 12367519]

Intercellular roles and location: cell surface, plasma membrane, receptor, transmembrane, transporter